MNXR101805: N4 AcetylaminobutanalNAD oxidoreductase

Reaction: NADH + 2 H(+) + 4-acetamidobutanoate = 4-acetamidobutanal + NAD(+) + H2O
Mass and charge balanced.
Compounds:
- NADH (MNXM10; chebi:57945), C21H27N7O14P2, charge -2, SMILES NC(=O)C1=CN([C@@H]2O[C@H](COP(=O)([O-])OP(=O)([O-])OC[C@H]3O[C@@H](N4C=NC5=C4N=CN=C5N)[C@H](O)[C@@H]3O)[C@@H](O)[C@H]2O)C=CC1
- H(+) (MNXM1; mnx:PROTON), H, charge 1, SMILES [H+]
- 4-acetamidobutanoate (MNXM2083; chebi:11951), C6H10NO3, charge -1, SMILES CC(=O)NCCCC(=O)[O-]
- 4-acetamidobutanal (MNXM1527; chebi:7386), C6H11NO2, charge 0, SMILES CC(=O)NCCCC=O
- NAD(+) (MNXM8; chebi:57540), C21H26N7O14P2, charge -1, SMILES NC(=O)C1=CC=C[N+]([C@@H]2O[C@H](COP(=O)([O-])OP(=O)([O-])OC[C@H]3O[C@@H](N4C=NC5=C4N=CN=C5N)[C@H](O)[C@@H]3O)[C@@H](O)[C@H]2O)=C1
- H2O (WATER; mnx:WATER), H2O, charge 0, SMILES [H]O[H]
EC numbers: 1.2.1.3 (aldehyde dehydrogenase (NAD(+)))

The same reaction in each source database:
- BiGG NABTNO (N4 AcetylaminobutanalNAD oxidoreductase): 2 H+ + Nicotinamide adenine dinucleotide - reduced + 4 Acetamidobutanoate C6H10NO3 = H2O H2O + Nicotinamide adenine dinucleotide + N4 Acetylaminobutanal C6H11NO2
- BiGG NABTNOm (N4-Acetylaminobutanal:NAD+ oxidoreductase (m)): 2 H+ + Nicotinamide adenine dinucleotide - reduced + 4 Acetamidobutanoate C6H10NO3 = H2O H2O + Nicotinamide adenine dinucleotide + N4 Acetylaminobutanal C6H11NO2
- KEGG R05050 (N4-acetylaminobutanal:NAD+ oxidoreductase): N4-Acetylaminobutanal + NAD+ + H2O <=> 4-Acetamidobutanoate + NADH + H+
- MetaCyc RXN-37: 4-acetamidobutanal + H2O + NAD+ => 4-acetamidobutanoate + NADH + 2 H+
- Rhea 31231: 4-acetamidobutanal + NAD(+) + H2O = 4-acetamidobutanoate + NADH + 2 H(+)
- SABIO-RK 4679: NAD+ + H2O + N4-Acetylaminobutanal = NADH + H+ + 4-Acetamidobutanoate
- ModelSEED rxn03423 (N4-Acetylaminobutanal:NAD+ oxidoreductase; R05050): H2O + NAD + N4-Acetylaminobutanal = NADH + 2 H+ + 4-Acetamidobutanoate
- ModelSEED rxn23871 (RXN-37.m; N4-Acetylaminobutanal:NAD+ oxidoreductase): H2O + NAD + N4-Acetylaminobutanal = NADH + 2 H+ + 4-Acetamidobutanoate
- ModelSEED rxn33696 (N4-Acetylaminobutanal:NAD+ oxidoreductase; rxn861_p): H2O + NAD + N4-Acetylaminobutanal = NADH + 2 H+ + 4-Acetamidobutanoate
- VMH NABTNO: Water + Nicotinamide adenine dinucleotide + 4-acetamidobutanal => 2 h + Nicotinamide adenine dinucleotide - reduced + 4-acetamidobutanoate
- VMH NABTNOm: Water + Nicotinamide adenine dinucleotide + 4-acetamidobutanal => 2 h + Nicotinamide adenine dinucleotide - reduced + 4-acetamidobutanoate
